Organism: Homo sapiens
Source: PhosphoSitePlus regulatory sites

Modified sites with a known effect (2):
- S542 phosphorylation: VPLLRSHsMPSAACT | function: molecular association, regulation | protein binding: 14-3-3 beta (induced); 14-3-3 sigma (induced); 14-3-3 theta (induced); 14-3-3 zeta (induced); 14-3-3 epsilon (induced); 14-3-3 gamma (induced); 14-3-3 eta (induced) | PMID 34341191
- T869 phosphorylation: EEPDRPDtEPEPPPK | function: molecular association, regulation | protein binding: 14-3-3 beta (induced); 14-3-3 sigma (induced); 14-3-3 theta (induced); 14-3-3 zeta (induced); 14-3-3 epsilon (induced); 14-3-3 gamma (induced); 14-3-3 eta (induced) | PMID 34341191

Protein: HIVEP3 (HIVEP zinc finger 3)
Protein type: C2H2-type zinc finger protein; Transcription, coactivator/corepressor
UniProt: Q5T1R4
